Pathway: XMP biosynthesis via de novo pathway
Organism: Chlorobaculum tepidum (strain ATCC 49652 / DSM 12025 / NBRC 103806 / TLS) (Chlorobium tepidum)

Class: Purine metabolism

Sub-pathway: XMP from IMP
Step 1 of 1: Inosine-5'-monophosphate dehydrogenase, gene guaB (CT1293), UniProt Q8KCW4, EC 1.1.1.205
  IMP + NAD(+) + H2O = XMP + NADH + H(+) [RHEA:11708]
  Cofactors: K(+)
  Regulation: Mycophenolic acid (MPA) is a non-competitive inhibitor that prevents formation of the closed enzyme conformation by binding to the same site as the amobile flap. In contrast, mizoribine monophosphate (MZP) is a competitive inhibitor that induces the closed conformation. MPA is a potent inhibitor of mammalian IMPDHs but a poor inhibitor of the bacterial enzymes. MZP is a more potent inhibitor of bacterial IMPDH.
  Function: Catalyzes the conversion of inosine 5'-phosphate (IMP) to xanthosine 5'-phosphate (XMP), the first committed and rate-limiting step in the de novo synthesis of guanine nucleotides, and therefore plays an important role in the regulation of cell growth.
  Evidence for the pathway: by sequence model
